SEF1 regulon (part 5 of 5)
Candida albicans SC5314, YEASTRACT+

Systematic name: CR_02190C_A
Product: Sef1p
Targets: 5720 genes: 47 with DNA binding evidence, 5720 with expression evidence, 47 with both
Sign: positive means that the factor raises the gene's expression

C1_10710C_A, C1_10750C_A, C1_10820C_A, C1_11080W_A, C1_11100W_A, C1_11120C_A, C1_11180C_A, C1_11200W_A, C1_11250W_A, C1_11260C_A, C1_11270W_A, C1_11300C_A, C1_11320C_A, C1_11370C_A, C1_11530C_A, C1_11570W_A, C1_11580W_A, C1_11620W_A, C1_11670W_A, C1_11730W_A, C1_11780W_A, C1_11790W_A, C1_11800C_A, C1_11850W_A, C1_11860W_A,
C1_11930W_A, C1_11960C_A, C1_12060C_A, C1_12070C_A, C1_12170C_A, C1_12180C_A, C1_12430W_A, C1_12440W_A, C1_12470W_A, C1_12480W_A, C1_12530C_A, C1_12570C_A, C1_12580W_A, C1_12640W_A, C1_12700W_A, C1_12720C_A, C1_12880C_A, C1_12910W_A, C1_12930C_A, C1_12990W_A, C1_13000W_A, C1_13040C_A, C1_13100W_A, C1_13180W_A, C1_13500C_A,
C1_13650C_A, C1_13690C_A, ATG12, C1_14020W_A, C1_14030W_A, APL1, C1_14090W_A, C1_14160W_A, C1_14170W_A, C1_14190C_A, C1_14200W_A, C1_14250C_A, C1_14350W_A, C1_14500C_A, C1_14520W_A, C1_14580C_A, C2_00110W_A, C2_00230W_A, C2_00290W_A, C2_00390C_A, C2_00420W_A, C2_00490W_A, C2_00510W_A, C2_00540W_A, C2_00600C_A,
C2_00630C_A, C2_00650W_A, C2_00740C_A, C2_00760C_A, C2_00770W_A, C2_00880W_A, C2_00920W_A, C2_00940W_A, VPS54, C2_01250W_A, C2_01260W_A, C2_01340W_A, C2_01420C_A, C2_01540W_A, C2_01630W_A, C2_01650W_A, C2_01660C_A, C2_01690W_A, C2_01720C_A, C2_01750C_A, C2_01800W_A, C2_01930C_A, C2_02000W_A, ZRT3, C2_02220C_A,
C2_02230C_A, C2_02290C_A, C2_02300W_A, C2_02360C_A, C2_02390W_A, C2_02580W_A, BNA32, C2_02660W_A, C2_02750C_A, C2_02790C_A, C2_02910W_A, C2_02920W_A, C2_02930C_A, BNA31, C2_03020C_A, C2_03110W_A, C2_03150C_A, C2_03170W_A, C2_03260W_A, C2_03360W_A, C2_03410W_A, C2_03460C_A, C2_03530W_A, C2_03570C_A, C2_03580W_A,
C2_03630W_A, C2_03890W_A, C2_04000C_A, C2_04090W_A, C2_04160W_A, C2_04170C_A, C2_04340C_A, CIS303, C2_04430W_A, C2_04440W_A, C2_04450W_A, C2_04610C_A, C2_04670W_A, C2_04700C_A, C2_04850C_A, C2_05050C_A, C2_05060C_A, C2_05130W_A, C2_05160C_A, C2_05290C_A, C2_05380W_A, C2_05390C_A, C2_05400W_A, C2_05510C_A, C2_05590C_A,
C2_05670C_A, C2_05810W_A, C2_05820W_A, C2_05830C_A, PPX1, C2_06120C_A, C2_06140C_A, C2_06260W_A, C2_06320W_A, C2_06430C_A, C2_06510W_A, C2_06520C_A, C2_06530W_A, C2_06570C_A, C2_06610C_A, C2_06750C_A, C2_06930C_A, C2_06990W_A, C2_07140W_A, C2_07220W_A, C2_07250C_A, C2_07270W_A, C2_07280W_A, C2_07410W_A, C2_07420W_A,
C2_07440C_A, C2_07510W_A, C2_07550W_A, C2_07580W_A, C2_07640W_A, C2_07650C_A, C2_07720C_A, C2_07760W_A, C2_07980W_A, C2_08060W_A, C2_08100W_A, C2_08260W_A, C2_08350C_A, C2_08380C_A, C2_08390W_A, C2_08510W_A, C2_08540C_A, C2_08620W_A, C2_08650W_A, C2_08770C_A, C2_08830W_A, C2_08920W_A, C2_08950W_A, C2_08960C_A, C2_09050C_A,
C2_09250W_A, C2_09560C_A, C2_09570C_A, C2_09590C_A, C2_09600C_A, C2_09610W_A, C2_09630C_A, C2_09670C_A, C2_09680W_A, C2_09710C_A, C2_09830C_A, C2_09860C_A, C2_09880C_A, C2_09960W_A, C2_09980W_A, C2_10000C_A, C2_10130W_A, C2_10160W_A, C2_10200W_A, C2_10330C_A, C2_10460C_A, MIG2, C2_10600W_A, C2_10680W_A, C2_10720C_A,
C2_10730W_A, C3_00010C_A, C3_00030C_A, C3_00160C_A, C3_00210C_A, C3_00270C_A, C3_00360W_A, C3_00440W_A, C3_00470W_A, C3_00610W_A, C3_00620C_A, C3_00640W_A, EIS1, C3_01090W_A, C3_01150C_A, C3_01180C_A, C3_01280W_A, C3_01310W_A, C3_01440C_A, C3_01540W_A, C3_01570W_A, C3_01680C_A, SCM3, C3_01780C_A, C3_01820W_A,
PAL1, PMP3, C3_01950C_A, C3_02010C_A, C3_02290W_A, YSY6, C3_02620C_A, C3_02710W_A, C3_02750W_A, C3_02770C_A, C3_02790W_A, NSG2, C3_02880W_A, C3_02890C_A, C3_02910W_A, C3_02920W_A, C3_02930W_A, C3_02980C_A, C3_03000W_A, C3_03070W_A, C3_03230C_A, DNF1, C3_03330C_A, C3_03340C_A, C3_03370C_A,
C3_03410C_A, C3_03430C_A, C3_03440C_A, C3_03470W_A, C3_03530W_A, C3_03540W_A, C3_03570C_A, PHB12, C3_03670W_A, C3_03680W_A, C3_03770C_A, C3_03830W_A, C3_04040W_A, QCR6, C3_04130W_A, C3_04150W_A, C3_04170W_A, C3_04190W_A, C3_04210W_A, C3_04350C_A, C3_04360W_A, C3_04410C_A, C3_04420W_A, C3_04440C_A, C3_04450C_A,
C3_04460W_A, C3_04620C_A, C3_04650W_A, C3_04690C_A, C3_04730C_A, C3_04740C_A, C3_04780C_A, C3_04800C_A, C3_04810C_A, C3_04870W_A, C3_04920C_A, NUS1, C3_05060W_A, RTK1, C3_05450C_A, C3_05750C_A, C3_05840W_A, C3_05900W_A, C3_05990C_A, C3_06050C_A, C3_06140W_A, C3_06270C_A, C3_06280W_A, C3_06410C_A, C3_06440W_A,
C3_06600C_A, C3_06610W_A, C3_06710W_A, C3_06810W_A, C3_06830C_A, C3_06860C_A, DRS2, C3_07280C_A, C3_07330W_A, C3_07350W_A, C3_07430W_A, C3_07450C_A, EVP1, C3_07570C_A, C3_07580W_A, C3_07590W_A, C3_07690C_A, C3_07700W_A, C3_07770C_A, C3_07850W_A, C3_07920W_A, C4_00060W_A, C4_00070C_A, C4_00080C_A, C4_00100C_A,
C4_00210W_A, C4_00290C_A, C4_00390W_A, C4_00490W_A, MMM1, C4_00580W_A, C4_00590C_A, C4_00680W_A, C4_00690C_A, C4_00730C_A, C4_00740W_A, C4_00750C_A, C4_00800W_A, C4_00840W_A, C4_00850C_A, C4_00860C_A, C4_00910C_A, C4_01090C_A, C4_01300W_A, C4_01340W_A, C4_01760W_A, C4_01800W_A, C4_01820C_A, C4_01830C_A, C4_01840C_A,
C4_01860C_A, C4_01910W_A, C4_01930C_A, C4_01950W_A, C4_01960C_A, C4_01970W_A, C4_02040W_A, C4_02080W_A, GPI14, C4_02110W_A, C4_02200C_A, C4_02210W_A, C4_02340W_A, C4_02420C_A, C4_02460W_A, C4_02580W_A, SLX4, CAC1, C4_02650C_A, C4_02680C_A, C4_02690W_A, C4_02720C_A, C4_02740W_A, C4_02820W_A, C4_02850W_A,
C4_02860W_A, C4_02920W_A, C4_02930W_A, C4_03000C_A, C4_03080W_A, C4_03090W_A, DNF3, C4_03160C_A, C4_03200C_A, C4_03230C_A, C4_03310C_A, AIF1, C4_03370C_A, C4_03410W_A, C4_03530W_A, C4_03560W_A, C4_03600C_A, C4_03690C_A, C4_03710C_A, C4_03720C_A, C4_03730C_A, C4_03740W_A, C4_03760W_A, C4_03780C_A, C4_03860C_A,
C4_03880W_A, C4_03950C_A, C4_03960W_A, C4_04110W_A, C4_04120C_A, C4_04130W_A, C4_04140W_A, C4_04160W_A, C4_04190C_A, C4_04230W_A, C4_04330C_A, C4_04350W_A, C4_04360W_A, C4_04440W_A, C4_04500C_A, C4_04510W_A, OMA1, C4_04560C_A, C4_04620C_A, C4_04630C_A, C4_04660C_A, C4_04670C_A, C4_04720W_A, C4_04750W_A, C4_04950W_A,
C4_05380C_A, C4_05390W_A, C4_05400C_A, C4_05790W_A, C4_05800C_A, C4_05810W_A, C4_05850C_A, C4_06150C_A, C4_06240W_A, C4_06280C_A, C4_06290W_A, C4_06430C_A, TCA17, C4_06470W_A, C4_06620C_A, C4_06660W_A, C4_06740C_A, C4_06810C_A, C4_06850C_A, C4_07010C_A, C4_07040W_A, C4_07140W_A, C4_07150W_A, C4_07160W_A, C4_07200C_A,
C4_07210W_A, C5_00030W_A, C5_00080C_A, C5_00090C_A, C5_00140C_A, C5_00250C_A, C5_00390C_A, C5_00400C_A, DNF2, C5_00600C_A, C5_00790C_A, C5_00800C_A, C5_00810C_A, C5_01000C_A, C5_01190W_A, C5_01200W_A, C5_01300C_A, C5_01440C_A, C5_01870W_A, C5_01880C_A, C5_01890W_A, C5_01960C_A, C5_01980C_A, C5_02010C_A, C5_02020C_A,
C5_02040W_A, DOP1, C5_02140C_A, C5_02190C_A, C5_02200W_A, OPY1, SRG1, C5_02390C_A, C5_02400W_A, C5_02410C_A, C5_02450W_A, C5_02640W_A, C5_02690W_A, C5_02780W_A, C5_02820C_A, C5_02850W_A, C5_02990W_A, C5_03000C_A, C5_03140C_A, C5_03150W_A, C5_03430W_A, C5_03440W_A, C5_03450W_A, C5_03460C_A, C5_03480C_A,
C5_03490C_A, C5_03510C_A, C5_03560W_A, C5_03630C_A, C5_03650C_A, C5_03690W_A, C5_03730W_A, C5_03740W_A, C5_03770C_A, C5_03780C_A, C5_03810C_A, C5_03870C_A, C5_03880C_A, CSU52, C5_04180W_A, C5_04260W_A, C5_04300C_A, C5_04310W_A, C5_04320C_A, C5_04360C_A, C5_04410C_A, C5_04420W_A, C5_04460C_A, C5_04470C_A, C5_04480C_A,
C5_04770W_A, C5_04870W_A, C5_04940W_A, C5_04980W_A, C5_05000C_A, C5_05020C_A, C5_05200C_A, COR1, C5_05350W_A, C5_05360C_A, C5_05440C_A, C5_05460C_A, C5_05510C_A, C6_00080C_A, C6_00180C_A, C6_00210W_A, OCT1, C6_00380C_A, C6_00390W_A, C6_00540W_A, C6_00560W_A, C6_00760W_A, GPX31, C6_00890W_A, AIP5,
C6_00920W_A, C6_00930C_A, C6_00940C_A, C6_00980C_A, C6_01380C_A, C6_01490C_A, PMP1, C6_01590W_A, C6_01620W_A, GBU1, C6_01870C_A, C6_01890C_A, C6_01940W_A, C6_01950C_A, C6_01960W_A, C6_02020C_A, C6_02030C_A, SLM2, CMI1, C6_02140W_A, C6_02190C_A, C6_02200C_A, C6_02450W_A, C6_02490C_A, C6_02550W_A,
C6_02560W_A, C6_02580W_A, VPS9, C6_02640C_A, C6_02680W_A, C6_02790C_A, C6_02800W_A, C6_02880W_A, C6_02940C_A, C6_02950C_A, C6_02980C_A, C6_02990W_A, C6_03000C_A, C6_03110C_A, C6_03180C_A, EMF1, C6_03240W_A, C6_03280W_A, C6_03310W_A, C6_03320W_A, C6_03370W_A, C6_03390W_A, C6_03530C_A, C6_03540W_A, C6_03590C_A,
C6_03620C_A, C6_03740W_A, C6_03820C_A, C6_03880W_A, C6_03910C_A, C6_03950C_A, C6_03960W_A, C6_04070C_A, C6_04230W_A, C6_04240W_A, C6_04340W_A, C6_04420W_A, C6_04470C_A, C6_04480C_A, C6_04550C_A, C7_00010C_A, C7_00030W_A, C7_00040C_A, C7_00120W_A, C7_00140C_A, C7_00150W_A, C7_00210C_A, C7_00240W_A, C7_00260C_A, C7_00270W_A,
C7_00300W_A, C7_00310C_A, C7_00330C_A, C7_00340C_A, C7_00350C_A, C7_00380W_A, C7_00410C_A, C7_00420C_A, C7_00580C_A, C7_00590W_A, C7_00770W_A, C7_00780W_A, GDA100, C7_00910C_A, KEX1, C7_01150W_A, C7_01170C_A, MDM12, C7_01230C_A, C7_01280C_A, C7_01350C_A, C7_01380W_A, C7_01390W_A, C7_01430C_A, C7_01440W_A,
SPC72, C7_01490W_A, C7_01500W_A, C7_01510W_A, C7_01610W_A, C7_01650W_A, C7_01690W_A, C7_01700W_A, C7_01710W_A, C7_01940C_A, C7_01960W_A, C7_02100W_A, C7_02220C_A, C7_02280W_A, C7_02290W_A, C7_02370W_A, C7_02450W_A, C7_02660C_A, C7_02780W_A, C7_02850W_A, C7_02920W_A, C7_03030W_A, C7_03160W_A, C7_03200C_A, C7_03210W_A,
C7_03240W_A, C7_03260C_A, C7_03310W_A, C7_03370C_A, C7_03380W_A, C7_03410C_A, C7_03460W_A, C7_03470W_A, C7_03500W_A, C7_03580C_A, C7_03590C_A, C7_03690W_A, C7_03780C_A, C7_03830C_A, C7_03970C_A, C7_03980W_A, C7_03990C_A, C7_04060W_A, C7_04070C_A, C7_04160W_A, C7_04210C_A, C7_04280C_A, C7_04310C_A, C7_04320W_A, C7_04340C_A,
CAC2, CAF16, CAK1, CAM1, CAM1-1, CAN2, CAP1, CAS1, CAT1, CAT2, CAT8, CBK1, CCC1, CCE1, CCP1, CCS1, CDC10, CDC11, CDC12, CDC13, CDC19, CDC20, CDC23, CDC24, CDC34,
CDC37, CDC43, CDC45, CDC46, CDC47, CDC54, CDC55, CDC6, CDR4, CDS1, CEF3, CEK2, CET1, CFL11, CGT1, CHA1, CHO1, CHS1, CHS2, CHS5, CHS7, CHS8, CHT1, CHT3, CHT4,
CIP1, CIRT4B, CLG1, CMD1, CMK1, CM_00220W, CM_00240W, CM_00340W, CNS1, CNT, COB, COF1, COG4, COQ4, COX13, COX15, COX17, COX2, COX5, COX8, COX9, CPR6, CRC1, CRG1, CRH11,
CRL1, CRN1, CRP1, CR_00010C_A, CR_00090C_A, CR_00130C_A, CR_00160C_A, CR_00230W_A, CR_00270C_A, CR_00290W_A, CR_00340C_A, CR_00350W_A, CR_00380W_A, CR_00420W_A, CR_00530W_A, CR_00660W_A, CR_00690C_A, CR_00710C_A, CR_00750C_A, CR_00810W_A, CR_00820C_A, CR_01080W_A, CR_01130W_A, CR_01180W_A, CR_01220W_A,
CR_01340W_A, CR_01380W_A, CR_01440C_A, CR_01630C_A, BIO4, BIO3, CR_02060W_A, CR_02100C_A, CR_02300C_A, CR_02570C_A, CR_02620C_A, CR_02670C_A, CR_02690W_A, CR_02770C_A, CR_02780W_A, CR_02930W_A, CR_03000C_A, CR_03020C_A, DOM34, CR_03110W_A, CR_03120W_A, CR_03190C_A, CR_03250C_A, CR_03260W_A, CR_03300C_A,
CR_03310C_A, CR_03340C_A, CR_03440W_A, CR_03480W_A, CR_03510W_A, CR_03520C_A, CR_03580C_A, CR_03590C_A, CR_03600C_A, CR_03640C_A, CR_03670W_A, CR_03690W_A, CR_03710C_A, CR_03730C_A, CR_03740C_A, CR_03760W_A, CR_03860C_A, CR_03870W_A, CR_04020C_A, CR_04120C_A, CR_04220C_A, CR_04230W_A, CR_04270C_A, CR_04280C_A, CR_04300W_A,
CR_04350C_A, CR_04500C_A, CR_04600W_A, CR_04610C_A, CR_04680C_A, CR_04820W_A, CR_04850C_A, CR_04870C_A, CIS305, CR_05030W_A, BIR1, SAP155, CR_05130C_A, CR_05140W_A, CIS304, CR_05200C_A, CR_05310W_A, CR_05330W_A, CR_05360C_A, CR_05440W_A, CR_05450C_A, CR_05480W_A, CR_05500C_A, CR_05560W_A, CR_05580C_A,
CR_05700C_A, MDM36, CR_05750W_A, CR_05800C_A, CR_05840W_A, CR_05860W_A, VPS75, CR_06040W_A, CR_06070W_A, CR_06260W_A, CR_06290C_A, CR_06310W_A, CR_06330C_A, CR_06550C_A, CR_06600C_A, SPC97, CR_06770C_A, CR_06870C_A, CR_06930W_A, ORC5, CR_07110C_A, CR_07140C_A, CR_07160C_A, CR_07170W_A, CR_07190W_A,
CR_07300W_A, CR_07370W_A, CR_07460C_A, CR_07470W_A, CR_07480W_A, CR_07500W_A, CR_07700W_A, CR_07740W_A, CR_07780W_A, CR_08000C_A, CR_08040W_A, CR_08050C_A, CR_08140W_A, CR_08190W_A, CR_08290W_A, CR_08310C_A, CR_08330W_A, CR_08380C_A, CR_08400C_A, CR_08430W_A, CR_08520C_A, CR_08550W_A, CR_08610W_A, CR_08670C_A, CR_08710W_A,
CR_08830W_A, CR_08880C_A, SLP3, CR_09010C_A, CR_09050C_A, CR_09070C_A, CR_09090C_A, CR_09110C_A, CR_09230C_A, CR_09240C_A, CR_09330C_A, UBC7, CR_09350C_A, CR_09500C_A, CR_09580C_A, CR_09590W_A, CR_09620C_A, CR_09810W_A, CR_09830W_A, GNP2, CR_09930W_A, CR_09940W_A, CR_10020C_A, CR_10040W_A, CR_10060W_A,
CR_10190C_A, CR_10200W_A, CR_10310W_A, CR_10500C_A, CR_10510W_A, CR_10530W_A, VPS3, CR_10600C_A, BPL1, CR_10640W_A, CR_10760C_A, SMD1, CR_10830C_A, CSC25, CSE4, CSK1, CSM3, CSO99, CSP1, CSP2, CSP37, CST5, CTA2, CTA24, CTA26,
CTA4, CTA6, CTF5, CTF8, CTM1, CTN1, CTR2, CUE5, CUP1, CWH41, CYB2, CYC3, CYP1, CYS3, CYS4, CZF1, DAL1, DAL7, DAL9, DAP1, DBF2, DBF4, DBR1, DCC1, DCR1,
DDI1, DES1, DFG10, DFG5, DIP5, DLH1, DNA2, DOA1, DOG1, DOS2, DOT5, DPB2, DPM1, DPM2, DPM3, DPP3, DPS1-1, DQD1, DRG1, DSL1, DUG3, DUN1, DUO1, DUR3, DUR35,
DYN1, EAF6, EBP1, EBP7, ECM15, ECM17, ECM21, ECM33, ECM331, ECM38, ECM4, EDC3, EFB1, EFH1, EFT2, EGD2, EHD3, EHT1, EIF4E, ELP3, EMP46, EMP70, ENO1, ERB1, ERG1,
ERG10, ERG11, ERG12, ERG13, ERG20, ERG24, ERG25, ERG251, ERG26, ERG27, ERG28, ERG4, ERG5, ERG6, ERG9, ERO1, ERV1, ERV25, ERV29, ERV46, ESP1, EST3, ETR1, EXG2, EXO70,
FAA2-1, FAA2-3, FAA21, FAD3, FAR1, FAS2, FAV1, FAV3, FBA1, FBP1, FCA1, FCY2, FESUR1, FGR17, FGR23, FGR29, FGR32, FGR38, FGR41, FGR42, FGR51, FLC1, FLC2, FMA1, FMP27,
FPG1, FRE9, FRP3, FRP6, FRS1, FTH1, FTR2, FUM11, FUN31, FUR1, FUS1, GAD1, GAL1, GAL10, GAL102, GAL4, GAL7, GAP1, GAP6, GCA1, GCA2, GCD1, GCD11, GCF1, GCN1,
GCN3, GCV3, GCY1, GDB1, GDH2, GDI1, GDT1, GEF2, GFA1, GGA2, GIG1, GIT1, GIT2, GLC3, GLE2, GLK1, GLK4, GLN1, GLO1, GLO2, GLO3, GLT1, GLX3, GLY1, GNA1,
GND1, GNP1, GOR1, GPD2, GPI8, GPM1, GPM2, GPX3, GRE2, GRE3, GRP2, GRX1, GRX3, GSC1, GSH2, GSL2, GSP1, GST1, GST2, GST3, GSY1, GTR1, GTT11, GTT13, GUS1,
GUT1, GUT2, GWT1, GYP1, HAK1, HAL21, HAM1, HAP31, HAP41, HAP42, HAT2, HBR1, HBR2, HCH1, HEM1, HEM13, HEM15, HEM4, HET1, HFL2, HGC1, HGT1, HGT12, HGT13, HGT16,
HGT17, HGT2, HGT20, HGT4, HGT6, HGT7, HHF22, HHT1, HIP1, HIS4, HMG1, HNM1, BIO5, HNM4, HNT1, HOC1, HOL2, HOL4, HOM3, HOM6, HOS3, HPA2, HPT1, HRK1, HRQ2,
HRT2, HSK3, HSM3, HSP104, HSP21, HSP70, HSP78, HSP90, HST6, HTA1, HTB1, HWP1, HWP2, HXK1, HXK2, HXT5, HYM1, HYR1, ICL1, IDH1, IDI1, IDP1, IDP2, IFA14, IFA4,
IFD3, IFD6, IFE2, IFF4, IFF8, IFM3, IFU5, ILS1, ILV1, ILV2, ILV3, ILV5, ILV6, IMH3, IML2, IMP2, INN1, IPK2, IPL1, IPP1, IRO1, IRS4, ISA1, ISA2, ISN1,
IST1, IST2, ITR1, JEM1, JEN1, KAR2, KEX2, KGD1, KGD2, KIS1, KOG1, KRE5, KRE62, KSR1, KTR4, LAB5, LAP41, LAT1, LCB4, LEU1, LEU3, LEU4, LEU42, LHS1, LIP1,
LIP2, LIP4, LIP5, LIP6, LIP7, LIP8, LKH1, LPD1, LPG20, LPT1, LSC1, LSP1, LYS1, LYS12, LYS4, LYS9, MAE1, MAF1, MAK32, MAL31, MCI4, MCM2, MCM3, MCM6, MCR1,
MSC7, MCU1, MDH1, MDH1-1, MDH1-3, MDL1, MDN1, MDR1, MEC1, MEC3, MED1, MED16, MED18, MED19, MED9, MET1, MET13, MET14, MET15, MET16, MET2, MET28, MET3, MET4, MET6,
MEU1, MGM101, MIG1, MIR1, MIS11, MIS12, MKC1, MLC1, MLH1, MLS1, MMD1, MNL1, MNN1, MNN11, MNN14, MNN15, MNN21, MNN45, MOB1, MODF, MOH1, MPH1, MRF1, MRP8, MRS7,
MRV1, MRV2, MRV8, MSB1, MSH2, MSH6, MSI3, MSK1, MSN5, MSS11, MST1, MTS1, MTW1, MUC1, MUM2, MUQ1, MVD, MXR1, MYO2, MYO5, NAG1, NAG6, NAT4, NBP35, NCB2,
NCE102, NDE1, NGT1, NHP6A, NIK1, NIP100, NIT2, NIT3, NMD5, NMT1, NPL3, NRG1, NRM1, NTF2, NUC2, NUP, NUP159, NUP82, NUP84, OCH1, OFR1, OGG1, OPI3, OPT2, OPT3,
OPT5, OPT8, ORF298, ORM1, OSM1, OSM2, OST1, OYE2, OYE22, OYE23, OYE32, PAN1, PAN6, PCK1, PCL7, PCT1, PDA1, PDB1, PDC11, PDC12, PDE1, PDR6, PDS5, PDX1, PDX3,
PEP1, PEP8, PET9, PEX1, PEX11, PEX12, PEX13, PEX14, PEX17, PEX4, PEX5, PEX6, PEX7, PEX8, PFK1, PFK2, PFY1, PGA1, PGA10, PGA11, PGA12, PGA13, PGA15, PGA18, PGA23,
PGA28, PGA31, PGA38, PGA4, PGA42, PGA44, PGA45, PGA46, PGA48, PGA5, PGA52, PGA54, PGA57, PGA59, PGA6, PGA60, PGA61, PGA62, PGI1, PGK1, PGM2, PHB1, PHHB, PHO100, PHO113,
PHO13, PHO15, PHO8, PHO84, PHO89, PHR2, PHR3, PIN3, PIR1, PIR32, PLB1, PLB3, PLC2, PMI1, PMM1, PMR1, PMS1, PMT1, PMT2, PMT4, PNP1, POB3, POL3, POL30, POL32,
POL93, POM152, POR1, POS5, POT1, POT1-2, PPR1, PRC2, PRD1, PRM1, PRN1, PRN2, PRN3, PRN4, PRO1, PRP13, PRS5, PRX1, PRY1, PSD2, PSF2, PST2, PST3, PTC4, PTC6,
PTC8, PTK2, PTP2, PTR2, PTR22, PUP1, PUT1, PWP2, PXA2, PYC2, QCR8, QDR1, QDR2, QDR3, RAD10, RAD50, RAD51, RAD52, RAD54, RAD57, RAD7, RAS2, RBK1, RBP1, RBT1,
RBT7, RCA1, RCH1, RCL1, RCN1, RCT1, RDI1, RDN18, RDN25, RET2, RFA1, RFA2, RFC1, RFC5, RFX1, RGA2, RGD3, RHO2, RHR2, RIB4, RIB5, RIM1, RIM101, RIM9, RKI1,
RNA1, RNH35, RNR21, RNR22, ROB1, ROD1, ROT2, RPC19, RPD31, RPF1, RPR1, RRD1, RRNL, RRNS, RSN1, RTA2, RTA4, RTG1, RTG3, RTS1, RTT109, RVS161, RVS162, RVS167, RXT3,
SAC6, SAC7, SAH1, SAM2, SAP2, SAP30, SAP4, SAP5, SAP6, SAP9, SBA1, SCP1, SCR1, SCS7, SCW11, SCW4, SDH1, SDH2, SDS22, SDS24, SEC1, SEC12, SEC13, SEC20, SEC21,
SEC22, SEC23, SEC24, SEC26, SEC34, SEC6, SEC61, SEC65, SEC7, SER1, SER33, SES1, SET6, SFC1, SFL2, SFT1, SFU1, SGS1, SHA3, SHM2, SIK1, SIP5, SIR2, SIS1, SLA2,
SLD1, SLD5, KER1, SLR1, SLY41, SMC1, SMC2, SMC3, SMC4, SMI1, SMT3, SNF4, SNF5, SNG4, SNO1, SNZ1, SOD1, SOD2, SOD3, SOD5, SOD6, SOL1, SOL3, SPE2, SPE3,
SPL1, SPO1, SPO11, SRB1, SRD1, SRO77, SRV2, SSA2, SSK1, SSN3, SSO2, SSP96, STB3, STD1, STE13, STF2, STI1, STP1, STP2, STP4, STT3, STV1, SUI1, SUL2, SUP35,
SUR7, SWD1, SWD2, SWE1, SYS1, TCO89, TDH3, TEF1, TEF2, TEF4, TEL1, TERT, TES15, TFC4, TFS1, TGL99, THI20, THI4, THI6, THR1, THR4, THS1, TIF34, TIM10, TIM13,
TIM22, TIP120, TKL1, TLO1, TLO10, TLO11, TLO16, TLO34, TLO4, TLO5, TLO7, TMA19, TOM7, TOP2, TOS4, TPD3, TPI1, TPK1, TPK2, TPM2, TPO2, TPO3, TPO5, TPS1, TPS2,
TPS3, TRR1, TRS20, TRX1, TUB2, TUB4, TUP1, TUS1, TVP18, TYE7, UAP1, UBA1, UBA4, UBC15, UBC4, UBC8, UBI4, UCF1, UFE1, UGA1, UGA2, UGA32, UGA6, UGP1, UGT51C1,
ULP1, UME6, UME7, UPC2, URA1, URA3, URA5, USO1, USO5, UTR2, VID21, VMA13, VMA2, VPS11, VPS13, VPS22, VPS23, VPS24, VPS28, VPS33, VPS51, VPS52, VTC4, WAL1, WAR1,
WBP1, WOR1, WOR3, WSC1, XKS1, XYL2, YAH1, YBL053, YCF1, YCG1, YCP4, YDC1, YEA4, YFH1, YHB1, YHB4, YHM2, YIM1, YKU80, YMC1, YMC2, YNK1, YPS7, YPT1, YSA1,
YTH1, YVC1, ZCF19, ZCF21, ZCF22, ZCF23, ZCF24, ZCF25, ZCF29, ZCF3, ZCF32, ZCF38, ZPR1, ZRT101, ZRT2, ZUO1, ZWF1, tA(AGC)3, tE(UUC)1, tI(UAU)1, tK(UUU)3, tL(AAG)1, tL(UAA)2, tL(UAA)4, tR(CCU)1,
tS(AGA)1, tT(UGU)2, C7_01770W_A, CR_01860W_A, C1_13150W_A, C4_06320C_A, CR_05040W_A

RNA-seq analysis - WT vs TF Deletion (indirect evidence; PMID 40183578). Strain SN250. Condition: Fe-replete: Fe-depleted yeast nitrogen base (YNB) medium + 1.0 uM or 5 uM FeCl3 (as indicated per experiment); cells seeded at OD600 = 0.001; grown 48 h at 30 degrees C, 200 RPM (12-13 doublings). Genes negatively regulated (894):
AAT22, ACB1, ACE2, ACH1, ACO1, ACS1, ACS2, ADH1, ADH5, ADK1, AGO1, AGP3, ALD6, ALG2, ALP1, AMO1, AMO2, AMS1, AOX2, APR1, ARA1, ARF1, ARO3, ARO9, ARR3,
ASR3, ATC1, ATF1, ATO2, ATO5, ATO6, ATO9, ATP17, ATP18, ATP7, ATX1, AUT7, AYR2, BAT22, BIO32, BLP1, BMT6, BMT9, BNA4, BUD2, BZZ1, C1_00020C_A, C1_00030C_A, C1_00190C_A, C1_00460W_A,
C1_00700W_A, C1_00810W_A, C1_01090C_A, GAC1, C1_01300W_A, C1_01490W_A, C1_01540W_A, C1_01610C_A, C1_01620C_A, C1_01630W_A, C1_01720C_A, C1_01750W_A, C1_01840C_A, C1_02000W_A, C1_02210W_A, C1_02220C_A, C1_02470W_A, C1_02490C_A, C1_02500W_A, C1_02650W_A, PMP5, C1_02780W_A, C1_03510C_A, C1_03660W_A, C1_03720C_A,
C1_03750W_A, C1_03940W_A, C1_04110W_A, C1_04180W_A, C1_04360C_A, C1_04430C_A, C1_04490W_A, C1_04590W_A, C1_04960C_A, C1_05160C_A, C1_05180C_A, C1_05190C_A, C1_05440C_A, C1_05790W_A, QCR10, C1_06160W_A, C1_06390W_A, C1_06470W_A, C1_06510C_A, C1_06620C_A, C1_06630W_A, C1_06640C_A, C1_06830W_A, C1_06840C_A, C1_06860W_A,
C1_06870C_A, C1_07060C_A, C1_07160C_A, C1_07450W_A, C1_07530W_A, C1_07920W_A, C1_07940W_A, C1_07990C_A, C1_08080C_A, C1_08340C_A, C1_08350C_A, C1_08440C_A, C1_08470W_A, C1_08610C_A, C1_08800W_A, C1_08930C_A, C1_09020W_A, C1_09210C_A, C1_09220W_A, C1_09310C_A, C1_09770W_A, CUB1, C1_09940W_A, C1_09980C_A, C1_10060C_A,
C1_10130W_A, C1_10170W_A, C1_10280C_A, C1_10310W_A, C1_10360C_A, C1_10750C_A, C1_10820C_A, C1_11180C_A, C1_11200W_A, C1_11270W_A, C1_11320C_A, C1_11510C_A, C1_11530C_A, C1_11580W_A, C1_11850W_A, C1_11960C_A, C1_12040W_A, C1_12240C_A, C1_12250C_A, C1_12530C_A, MMS2, C1_12720C_A, C1_12910W_A, C1_12930C_A, C1_13000W_A,
C1_13190W_A, C1_13260W_A, C1_13270W_A, C1_13430C_A, C1_13690C_A, C1_13810W_A, C1_14090W_A, C1_14180W_A, C1_14350W_A, LSM5, RPN11, C1_14480W_A, C1_14500C_A, C1_14530W_A, C1_14580C_A, C2_00180C_A, C2_00270C_A, C2_00400C_A, C2_00600C_A, C2_00750W_A, C2_00760C_A, C2_00770W_A, C2_00900W_A, C2_00920W_A, C2_00940W_A,
C2_01260W_A, C2_01530C_A, C2_01540W_A, C2_01630W_A, C2_01660C_A, C2_01690W_A, C2_01740C_A, C2_01800W_A, C2_01930C_A, C2_02110C_A, C2_02130C_A, C2_02140C_A, ZRT3, C2_02390W_A, C2_02550C_A, BNA32, C2_02650C_A, C2_02800W_A, BNA31, C2_03210W_A, C2_03460C_A, C2_03760C_A, C2_04090W_A, C2_04170C_A, C2_04320W_A,
C2_05060C_A, ECS2, C2_05760C_A, C2_06280C_A, C2_06570C_A, C2_06610C_A, C2_06630C_A, C2_06650C_A, C2_06710W_A, C2_06790W_A, HSH49, ZTA1, C2_07140W_A, C2_07420W_A, C2_07540W_A, C2_07550W_A, C2_07580W_A, C2_07630C_A, C2_07840W_A, C2_08060W_A, C2_08100W_A, C2_08150W_A, C2_08260W_A, C2_08340C_A, C2_08390W_A,
C2_08510W_A, C2_08620W_A, C2_08690C_A, C2_08850C_A, C2_08900W_A, C2_08960C_A, C2_09030W_A, C2_09070C_A, C2_09550C_A, C2_09810C_A, C2_09830C_A, C2_09960W_A, C2_09980W_A, C2_10000C_A, C2_10050W_A, C2_10170C_A, C2_10330C_A, C2_10600W_A, C2_10650W_A, C3_00010C_A, C3_00030C_A, C3_00050C_A, C3_00170C_A, C3_00620C_A, C3_01070C_A,
C3_01090W_A, C3_01130C_A, C3_01230C_A, C3_01280W_A, C3_01420C_A, C3_01440C_A, C3_01610W_A, C3_01620W_A, C3_01780C_A, C3_01820W_A, PMP3, C3_01940C_A, C3_01950C_A, C3_02070C_A, C3_02090C_A, C3_02140C_A, C3_02190C_A, C3_02270W_A, C3_02330C_A, C3_02340W_A, C3_02360C_A, C3_02410C_A, C3_02660W_A, C3_02750W_A, C3_02920W_A,
C3_03340C_A, PHB12, C3_03690W_A, C3_03920W_A, QCR6, C3_04150W_A, C3_04330C_A, C3_04350C_A, C3_04620C_A, C3_04730C_A, C3_04920C_A, C3_05300C_A, C3_05750C_A, C3_05760W_A, C3_06490W_A, C3_06860C_A, C3_06920W_A, C3_07050W_A, C3_07330W_A, C3_07350W_A, C3_07430W_A, C3_07940W_A, C4_00080C_A, C4_00170W_A, C4_00420C_A,
C4_00680W_A, C4_01340W_A, TAP42, C4_01760W_A, C4_01840C_A, C4_01860C_A, C4_01990W_A, HQD2, C4_02340W_A, PRE7, C4_02510W_A, C4_02520C_A, C4_02860W_A, C4_02930W_A, C4_03370C_A, C4_03400W_A, C4_03600C_A, C4_03950C_A, C4_03960W_A, C4_04020C_A, C4_04160W_A, C4_04180C_A, C4_04330C_A, C4_04360W_A, C4_04620C_A,
C4_05310W_A, C4_05380C_A, C4_05800C_A, C4_05820W_A, C4_05830W_A, C4_06200W_A, C4_06470W_A, C4_06660W_A, SEM1, C4_06960W_A, C4_07240W_A, C5_00100C_A, C5_00330C_A, C5_00390C_A, C5_00580W_A, C5_01070C_A, C5_01420W_A, C5_01960C_A, C5_02110W_A, C5_02190C_A, C5_02400W_A, C5_02580W_A, C5_03000C_A, C5_03030W_A, RUT1,
C5_03120W_A, C5_03480C_A, C5_03740W_A, C5_03800W_A, C5_03810C_A, C5_03940C_A, C5_04260W_A, C5_04300C_A, C5_04360C_A, C5_04380C_A, C5_04470C_A, C5_04480C_A, C5_04690C_A, C5_04960W_A, C5_05200C_A, COR1, NUO3, GPX31, C6_00920W_A, C6_00930C_A, C6_00940C_A, C6_00980C_A, C6_01360W_A, C6_01370W_A, C6_01420C_A,
C6_01870C_A, C6_02180W_A, C6_02210W_A, C6_02400W_A, C6_02450W_A, C6_02740W_A, C6_02800W_A, C6_03150C_A, C6_03260W_A, C6_03320W_A, C6_03370W_A, C6_03820C_A, C6_03880W_A, C6_04230W_A, C6_04400W_A, C6_04420W_A, C6_04470C_A, C6_04480C_A, C7_00040C_A, C7_00120W_A, C7_00240W_A, C7_00250C_A, GDA100, C7_00880C_A, C7_00920C_A,
C7_01060W_A, C7_01510W_A, C7_01600W_A, C7_01610W_A, C7_01650W_A, C7_01700W_A, C7_01710W_A, C7_01720W_A, C7_02220C_A, C7_02360W_A, C7_02610C_A, C7_02920W_A, C7_02960C_A, C7_03000C_A, C7_03350C_A, C7_03380W_A, C7_03580C_A, C7_03650W_A, C7_03730C_A, C7_03820C_A, C7_03830C_A, C7_03860W_A, C7_04160W_A, C7_04210C_A, C7_04310C_A,
CAN2, CAN3, CAT1, CBP1, CCS1, CDA2, CDC19, CDC3, CDR11, CEK1, CHS8, CIP1, CIRT4B, CIT1, CMK2, CM_00230W, CM_00340W, CNB1, COX11, COX13, COX15, COX17, COX19, COX5, COX6,
COX7, COX8, COX9, CRD2, CRG1, CRP1, CRZ1, CR_00090C_A, CR_00160C_A, CR_00270C_A, CR_00350W_A, CR_00370W_A, CR_00750C_A, CR_00910W_A, CR_01180W_A, GPI15, CR_01670W_A, CR_02100C_A, CR_02380C_A, CR_02470W_A, CR_02620C_A, CR_02630C_A, CR_02690W_A, CR_02780W_A, CR_02800C_A,
CR_03000C_A, DOM34, CR_03120W_A, CR_03260W_A, CR_03300C_A, CR_03620C_A, CR_03690W_A, CR_03730C_A, CR_03870W_A, CR_04220C_A, CR_04230W_A, CR_04280C_A, CR_04500C_A, CR_04650W_A, CR_04820W_A, CR_04850C_A, CR_05440W_A, CR_05640C_A, CR_05750W_A, CR_06060W_A, CR_06260W_A, CR_06310W_A, CR_06530W_A, YBH3, CR_06570C_A,
CR_06600C_A, CR_06620W_A, CR_06630W_A, ICE2, CR_06650C_A, CR_07080W_A, CR_07160C_A, CR_07470W_A, CR_07480W_A, CR_07740W_A, CR_07820W_A, CR_07830C_A, CR_08050C_A, CR_08130W_A, CR_08300C_A, CR_08310C_A, CR_08400C_A, CR_08480C_A, UBC9, CR_08830W_A, CR_08880C_A, CR_08920W_A, SLP3, CR_09010C_A, CR_09040W_A,
CR_09060W_A, CR_09100C_A, CR_09150W_A, UBC7, CR_09350C_A, CR_09460C_A, CR_09580C_A, CR_09590W_A, CR_09620C_A, CR_09750C_A, GNP2, CR_09930W_A, CR_10040W_A, CR_10140W_A, CR_10200W_A, CR_10230W_A, CR_10380C_A, CR_10600C_A, CSO99, CTA2, CTM1, CUP1, CUP5, CWC22, CYB2,
CYB5, CYC1, CYS3, CYT1, DAK2, DAL9, DAP1, DES1, DIP5, DLD1, DNA2, DOS2, DSL1, DUR1,2, DUR3, DYN1, ECM15, ECM17, ENA21, ENO1, ERG1, ERG10, ERG11, ERG251, ERG28,
ERG4, ERV1, ERV29, ESP1, ETR1, FBA1, FBP1, FCR1, FDH1, FESUR1, FGR22, FGR42, FMP27, FMP45, FPG1, FRP6, FTH1, GAL1, GAL10, GAL7, GAP2, GAP6, GCY1, GEF2, GIT1,
GIT3, GLC3, GLK1, GLK4, GLO1, GLO2, GLR1, GLT1, GNP1, GOR1, GPD1, GPH1, GPM1, GPM2, GPX3, GRE2, GRE3, GRX1, GSH2, GST1, GST2, GST3, GSY1, GTT11, HAM1,
HAP41, HBR2, HCH1, HEM13, HEM4, HGT1, HGT10, HGT14, HGT18, HGT6, HGT7, HGT8, HHF1, HHF22, HHT1, HHT21, HIS3, HNT1, HOS3, HRT1, HSK3, HSM3, HSP70, HTA1, HTA3,
HXK2, IDP2, IFD3, IFE2, IFF8, IFG3, IFU5, JEN2, KTR2, LAP41, LCB4, LEU1, LPD1, LPG20, LSM6, LSP1, LYS4, LYS5, MAF1, MAM33, MBF1, MCI4, MDH1, MDH1-1, MDH1-3,
MDJ2, MED20, MEP2, MET1, MET10, MET14, MET15, MET2, MET28, MET3, MET4, MIM1, MLC1, MLS1, MMD1, MNT4, MODF, MON2, MRF1, MRP2, MRPL10, MRPL19, MRV5, MSS51, MUQ1,
MXR1, NAT2, NDH51, NHP6A, NIT2, NPR1, NTF2, NUC2, NUO2, OFR1, OPT1, OPT2, OPT3, OPT4, OPT7, ORM1, OSM1, OSM2, OYE2, OYE22, OYE23, OYE32, PCK1, PDC11, PDX3,
PET100, PET9, PEX11, PEX17, PEX4, PEX5, PFK1, PFK2, PFY1, PGA13, PGA15, PGA37, PGA48, PGK1, PGM2, PHB1, PHB2, PHHB, PHO112, PHO113, PHO114, PHO15, PHO84, PIR1, PMM1,
POL30, POR1, PPS1, PRB1, PRC2, PRC3, PRE1, PRE10, PRE3, PRE8, PRN2, PRP13, PRX1, PSA2, PTC4, PTC5, PTC7, PTP2, PTR22, PUP1, PUP3, PUT1, PYC2, QCR2, QCR7,
QCR8, QCR9, QDR1, RAD3, RAD51, RAX2, RBD1, RBP1, RCA1, RCT1, RFC5, RHD3, RHR2, RIB3, RIB5, RIM1, RIP1, RNR21, RNR22, ROB1, RPL29, RPL39, RPM2, RPN6, RPS28B,
RPS30, RPT6, RTA2, RVS161, RVS162, SAR1, SBP1, SCO1, SCP1, SCS7, SDH12, SDH2, SDS22, SEC4, SEO1, SFL2, SFT1, SKP1, SLD1, SLR1, SMD2, SMT3, SMX4, SNF7, SNZ1,
SOD1, SOD2, SOD4, SPL1, SPO72, SPR28, SRT1, STF2, STP1, SUI1, SUL2, SWD1, SYG1, TDH3, TEF4, TEM1, TFB3, TGL99, THI20, TIM22, TIM9, TLO11, TLO34, TLO4, TLO7,
TNA1, TOM1, TOM22, TOM6, TOM7, TPI1, TPO3, TPS1, TPS2, TPS3, TRP99, TRX1, TTR1, TVP18, UCF1, UGP1, UGT51C1, UPC2, URA1, UTR2, VID27, VPH2, VPS21, VTC4, WH11,
XKS1, XYL2, YFH1, YHB1, YIM1, YMC2, YME1, YOR1, YPT1, YTH1, ZCF29, ZCF8, tI(UAU)1, tL(CAA)4, tR(CCU)1, tT(UGU)2, CR_01860W_A, C1_13150W_A, CR_05040W_A
